Proteins in the glycolysis, tricarboxylic acid, and oxidative phosphorylation pathways examined by the Ingenuity Pathway Analysis software
Regulator of G protein signaling 12 enhances osteoclastogenesis by suppressing Nrf2-dependent antioxidant proteins to promote the generation of reactive oxygen species. Andrew Ying Hui Ng, et al. eLife. 2019;8:e42951. PMC6731062, F3

Green- and red-shaded nodes indicate downregulated and upregulated protein expression, respectively, but no log2-ratio or P-value constraints were used.

Text mining of the figure suggests these Homo sapiens genes: COMP, SDHA, SDHD, SDHB, TH, ADA
Text mining of the figure suggests these Mus musculus genes: H20, Comp, nd, Sdha, Sdhd, Sdhb, Th, Ada, Ad, Coc
